Relations of Homo sapiens NPIPB15 in Comparative Toxicogenomics Database, through Pathway Commons
Pathway Commons computed the links between genes from records about chemicals. Many just mean that two genes share a chemical or a treatment in the cited papers.

NPIPB15 has its expression controlled by INS [PMID 28628672].
NPIPB15 is affected by 17beta-estradiol [PMID 22574217]; 3-isobutyl-1-methyl-7H-xanthine [PMID 28628672]; 4,4'-sulfonyldiphenol [PMID 28628672]; Zinc deficiency [PMID 22171008]; acrylamide [PMID 32763439]; bisphenol F [PMID 28628672]; dexamethasone [PMID 28628672]; formaldehyde [PMID 23649840]; indometacin [PMID 28628672]; methyl methanesulfonate [PMID 23649840]; sodium arsenite [PMID 34032870].